(1R)-1,4,5,10-tetrahydrophenazine-1-carboxylate (cpd35202) in ModelSEED biochemistry

formula C13H11N2O2, charge -1, mass 227.242; SMILES O=C([O-])[C@@H]1C=CCC2=C1Nc1ccccc1N2; InChIKey WGOVWFNMPRCMBJ-MRVPVSSYSA-M

MetaCyc CPD-19108; ChEBI 132005

Formed in:
- (1R,10aS)-1,4,10,10a-tetrahydrophenazine-1-carboxylate <=> (1R)-1,4,5,10-tetrahydrophenazine-1-carboxylate (rxn47402)
Consumed in:
- O2 + H+ + (1R)-1,4,5,10-tetrahydrophenazine-1-carboxylate => CO2 + H2O2 + 5,10-dihydrophenazine (rxn42766)
- O2 + (1R)-1,4,5,10-tetrahydrophenazine-1-carboxylate => H2O2 + (10aS)-10,10a-dihydrophenazine-1-carboxylate (rxn45225)